Cul5: innate immunity interactions
Curated in InnateDB. Organism: Mus musculus.

Cish physically interacts with Cul5 (physical interaction). anti tag coimmunoprecipitation, kidney cell line, PMID 18508766; pull down, PMID 19385048
Cul5 physically interacts with Socs3 (physical interaction). coimmunoprecipitation, macrophage, ascites, PMID 15601820; pull down, PMID 19385048; pull down, PMID 18590740